Pathway figure: Model for sodB mRNA decay at high and low iron concentrations
Paper: Both RNase E and RNase III control the stability of sodB mRNA upon translational inhibition by the small regulatory RNA RyhB. Taras Afonyushkin, et al. Nucleic Acids Res. 2005;33(5):1678-1689. PMC1069011, F8

Caption: Model for sodB mRNA decay at high and low iron concentrations. The pathway for sodB mRNA decay in the presence of steady-state levels of iron is shown on the left. The RNase E cleavage eliminates the 5′ terminal stem–loop structure and triggers both chemical and functional inactivation of the transcript. Owing to lower affinity for 30S ribosomal subunits, translation of the truncated sodB mRNA is less efficient, thereby allowing RNase E cleavage at downstream site(s). The latter results in the subsequent loss of ribosomal subunits and degradation of the intermediate ribosome-free RNA fragments by endo- and exonucleases. The iron-dependent inactivation of the sodB transcript, which is initiated by the small regulatory RNA RyhB and Hfq, is shown on the right. The base pairing with RyhB, which is known to cause structural rearrangements within the sodB 5′-UTR (), inhibits translation and induces RNase E cleavage at the downstream site A+12, whereas the coordinated decay of RyhB is initiated by RNase III cleavage at U46 (for details, see ). Similar to the general pathway, the degradation of the intermediate products is accomplished by exo- and endoribonucleases.
